N(6)-(1-iminoethyl)lysine
Rattus norvegicus, Comparative Toxicogenomics Database, MeSH C090663

N(6)-(1-iminoethyl)lysine results in decreased expression of mRNA:
- Ifng, Il10, Il1a, Il1b, Il2, Il3, Il4, Il5, Il6, Lta, Tnf (PMID 15580020)
